Curated chemical-gene interactions, Comparative Toxicogenomics Database
Organism: Rattus norvegicus

The compound results in decreased expression of protein:
- Ccnd1, Ctnnb1 (PMID 24231000)

The compound results in decreased expression of mRNA:
- Ccnd1 (PMID 24231000)

Interactions in context:
- the compound inhibits the reaction [Tetrachlorodibenzodioxin results in increased expression of CCND1 mRNA] (PMID 24231000)
- the compound inhibits the reaction [Tetrachlorodibenzodioxin results in increased expression of CCND1 protein] (PMID 24231000)
- the compound inhibits the reaction [Tetrachlorodibenzodioxin results in increased expression of CTNNB1 protein] (PMID 24231000)

Compound: XAV939 (MeSH C544261)
